MNXR96108: L-aspartate transport via Na, H symport and K antiport

Reaction: PMF (MNXM01) [side 1] + L-aspartate (MNXM1364497) [side 1] + 3 Na(+) (MNXM27) [side 1] + K(+) (MNXM95) [side 2] = PMF (MNXM01) [side 2] + L-aspartate (MNXM1364497) [side 2] + 3 Na(+) (MNXM27) [side 2] + K(+) (MNXM95) [side 1]
Mass and charge balanced. Transport between compartments.
Compounds:
- PMF (MNXM01; mnx:PMF), H, charge 1, SMILES [H+]
- L-aspartate (MNXM1364497; chebi:29991), C4H6NO4, charge -1, SMILES [NH3+][C@@H](CC(=O)[O-])C(=O)[O-]
- Na(+) (MNXM27; chebi:29101), Na, charge 1, SMILES [Na+]
- K(+) (MNXM95; chebi:29103), K, charge 1, SMILES [K+]

The same reaction in each source database:
- BiGG ASPt6 (L-aspartate transport via Na, H symport and K antiport): L-Aspartate [cytosol] + H+ [cytosol] + 3 Sodium [cytosol] + Potassium [extracellular] = Potassium [cytosol] + L-Aspartate [extracellular] + H+ [extracellular] + 3 Sodium [extracellular]
- Rhea 70851: K(+)(in) + L-aspartate(out) + 3 Na(+)(out) + H(+)(out) = K(+)(out) + L-aspartate(in) + 3 Na(+)(in) + H(+)(in)
- VMH ASPt6: h [extracellular] + 3 Sodium [extracellular] + potassium [cytosol] + L-aspartate [extracellular] => h [cytosol] + 3 Sodium [cytosol] + L-aspartate [cytosol] + potassium [extracellular]
